Heme O biosynthesis in Acinetobacter baumannii (strain ATCC 17978 / DSM 105126 / CIP 53.77 / LMG 1025 / NCDC KC755 / 5377)

Class: Porphyrin-containing compound metabolism

Sub-pathway: heme O from protoheme
Step 1 of 1: Protoheme IX farnesyltransferase, gene cyoE (A1S_2170), UniProt A3M6Q3, EC 2.5.1.141
  heme b + (2E,6E)-farnesyl diphosphate + H2O = Fe(II)-heme o + diphosphate [RHEA:28070]
  Location: Cell inner membrane; Multi-pass membrane protein
  Function: Converts heme B (protoheme IX) to heme O by substitution of the vinyl group on carbon 2 of heme B porphyrin ring with a hydroxyethyl farnesyl side group.
  Evidence for the pathway: by sequence model
